Pathway figure: Integration of metabolic pathways operating in oligodendrocytes in the context of metabolic interactions with astrocytes and neurons/axons
Paper: Characterization of glucose‐related metabolic pathways in differentiated rat oligodendrocyte lineage cells. Ana I. Amaral, et al. Glia. 2016 Jan;64(1):21-34. PMC4832329, F5

Caption: Integration of metabolic pathways operating in oligodendrocytes in the context of metabolic interactions with astrocytes and neurons/axons. The pathways investigated in this study are highlighted in red in the oligodendrocyte: glucose is taken up and subsequently metabolized either via glycolysis only (1) or also via the pentose phosphate pathway (2); the resulting pyruvate (PYR) produced can be reduced to lactate (LAC) (3) which can be released and taken up by cells with lower lactate concentration. Moreover, pyruvate can be carboxylated via PC or malic enzyme (ME) into oxaloacetate (OAA) or malate (MAL) or enter the TCA cycle after being converted to acetyl CoA (Ac‐CoA) via PDH (4). The TCA cycle intermediate α‐ketoglutarate (α‐KG) gives rise to glutamate (GLU) and, subsequently, glutamine (GLN), but none of these aminoacids appear to be significantly released. Pyruvate can be further completely oxidized if it is decarboxylated via ME, a pathway called pyruvate recycling (5), which also seems to be present in this cell type. Oligodendrocytes can also metabolize acetate into acetyl CoA (6) that can be then incorporated into lipids or oxidized in the TCA cycle. [Color figure can be viewed in the online issue, which is available at wileyonlinelibrary.com.]
